Organism: Mus musculus

Receptors in cell-cell communication lists:
[this ligand] (Claudin-3): listed by CellChatDB v2; CLDN signalling; cell-cell contact; PMID 31942240

Ligand: Cldn3
Protein name: Claudin-3